One subsystem of OptFlux repository model iFF708, a genome-scale metabolic model of an organism that the file does not name: 35 reactions.

reaction | equation | compartment | EC | gene rule | PMID
Purine nucleoside phosphorylase | thymidine + phosphate <=> 2-deoxyribose 1-phosphate + thymine | cytosol | - | - | -
Purine nucleoside phosphorylase | phosphate + deoxyuridine <=> uracil + 2-deoxyribose 1-phosphate | cytosol | - | - | -
Uracil phosphoribosyltransferase | 5-phospho-alpha-D-ribose 1-diphosphate + uracil => UMP + diphosphate | cytosol | - | - | -
Uridylate kinase | UMP + ATP <=> UDP + ADP | cytosol | - | - | -
tRNA pseudouridine synthase 4 | D-ribose 5-phosphate + uracil <=> pseudouridine 5'-phosphate | cytosol | - | - | -
tRNA pseudouridine synthase 2 | D-ribose 5-phosphate + uracil <=> pseudouridine 5'-phosphate | cytosol | - | - | -
tRNA pseudouridine synthase 1 | D-ribose 5-phosphate + uracil <=> pseudouridine 5'-phosphate | cytosol | - | - | -
tRNA pseudouridine synthase 3 | D-ribose 5-phosphate + uracil <=> pseudouridine 5'-phosphate | cytosol | - | - | -
Thymidine (deoxyuridine) kinase | ATP + thymidine => ADP + dTMP | cytosol | - | - | -
Thymidylate kinase | ATP + dTMP <=> ADP + dTDP | cytosol | - | - | -
Cytidylate kinase | ATP + dCMP <=> ADP + dCDP | cytosol | - | - | -
Cytidylate kinase | ATP + CMP <=> ADP + CDP | cytosol | - | - | -
Thioredoxin reductase 1 | NADPH + thioredoxin disulfide => thioredoxin dithiol + NADP(+) | cytosol | - | - | -
Thioredoxin reductase 2, mitochondrial | NADPH + thioredoxin disulfide => NADP(+) + thioredoxin dithiol | mitochondria | - | - | -
Uridine kinase | GTP + cytidine => GDP + CMP | cytosol | - | - | -
CTP synthase 2 | ATP + UTP + NH3 => ADP + phosphate + CTP | cytosol | - | - | -
CTP synthase 2 | L-glutamine + ATP + UTP => ADP + L-glutamate + phosphate + CTP | cytosol | - | - | -
Deoxyuridine 5'-triphosphate nucleotidohydrolase | dUTP => dUMP + diphosphate | cytosol | - | - | -
Thymidylate synthase | dUMP + 5,10-methylenetetrahydrofolate => dTMP + dihydrofolate | cytosol | - | - | -
Deoxycytidylate deaminase | dCMP <=> dUMP + NH3 | cytosol | - | - | -
Cytosine deaminase | cytosine => uracil + NH3 | cytosol | - | - | -
Cytidine deaminase | cytidine => uridine + NH3 | cytosol | - | - | -
Uridine kinase | ATP + uridine => UMP + ADP | cytosol | - | - | -
Uridine kinase | GTP + uridine => UMP + GDP | cytosol | - | - | -
Cytidine deaminase | deoxycytidine => deoxyuridine + NH3 | cytosol | - | - | -
Thymidine (deoxyuridine) kinase | ATP + deoxyuridine => dUMP + ADP | cytosol | - | - | -
Aspartate carbamoyltransferase | L-aspartate + carbamoyl phosphate => phosphate + N-carbamoyl-L-aspartate | cytosol | - | - | -
Dihydroorotase | N-carbamoyl-L-aspartate <=> (S)-dihydroorotate | cytosol | - | - | -
Dihydroorotate dehydrogenase | (S)-dihydroorotate + oxygen <=> hydrogen peroxide + orotate | cytosol | - | - | -
Dihydroorotate dehydrogenase | (S)-dihydroorotate [cytosol] + ubiquinone-9 [mitochondria] <=> ubiquinols [mitochondria] + orotate [cytosol] | several | - | - | -
Orotate phosphoribosyltransferase 2 | 5-phospho-alpha-D-ribose 1-diphosphate + orotate <=> diphosphate + orotidine 5'-phosphate | cytosol | - | - | -
Orotate phosphoribosyltransferase 1 | 5-phospho-alpha-D-ribose 1-diphosphate + orotate <=> diphosphate + orotidine 5'-phosphate | cytosol | - | - | -
Orotidine 5'-phosphate decarboxylase | orotidine 5'-phosphate => UMP + CO2 | cytosol | - | - | -
CTP synthase 1 | ATP + UTP + NH3 => ADP + phosphate + CTP | cytosol | - | - | -
CTP synthase 1 | L-glutamine + ATP + UTP => ADP + L-glutamate + phosphate + CTP | cytosol | - | - | -

Subsystem: Pyrimidine metabolism